OptFlux repository model iCyc792: Glycerophospholipid metabolism
Organism: an organism that the file does not name
5 reactions and 5 genes.
The model file names no subsystems; reactions are grouped by the subsystem or pathway that their identifiers have in BiGG, VMH, KEGG or MetaCyc, so a group may be only a fragment of its pathway.

reaction | equation | compartment | EC | gene rule | PMID
rxn02450: L-2-Lysophosphatidylethanolamine aldehydohydrolase | H2O + L-1-Lysophosphatidylethanolamine <=> Carboxylic acid + Glycerophosphoethanolamine | cytosol | 3.1.1.5 | (PCC7424_3691) and (PCC7424_0233) | -
rxn01983: 1-Acyl-sn-glycero-3-phosphocholine acylhydrolase | H2O + 2-Lysolecithin <=> H+ + Glycerophosphocholine + Carboxylic acid | cytosol | 3.1.1.5 | (PCC7424_3691) and (PCC7424_0233) | -
rxn00758: sn-Glycero-3-phosphocholine glycerophosphohydrolase | H2O + Glycerophosphocholine => Glycerol-3-phosphate + Choline | cytosol | 3.1.4.46 | PCC7424_5253 or PCC7424_0695 | -
rxn00612: sn-Glycerol-3-phosphate:NADP+ 2-oxidoreductase | NADP + Glycerol-3-phosphate <=> H+ + NADPH + Glycerone-phosphate | cytosol | 1.1.1.94 | PCC7424_1190 | -
rxn01073: sn-Glycero-3-phosphoethanolamine glycerophosphohydrolase | H2O + Glycerophosphoethanolamine => Glycerol-3-phosphate + Aminoethanol | cytosol | 3.1.4.46 | PCC7424_5253 or PCC7424_0695 | -